Adgrb1
Organism: Mus musculus
Protein name: Adhesion G protein-coupled receptor B1

Ligands in cell-cell communication lists:
- Rtn4r (Reticulon-4 receptor): listed by CellChatDB v2, ConnectomeDB2025; ADGRB signalling; cell-cell contact; PMID 31462748, 30477585, 34758294
- Tax1bp3 (Tax1-binding protein 3): listed by CellChatDB v2, OmniPath ligrecextra; ADGRB signalling; cell-cell contact; PMID 31462748
- C1qa (Complement C1q subcomponent subunit A): listed by ConnectomeDB2025; inferred from the human pair; PMID 32894219
- C1qb (Complement C1q subcomponent subunit B): listed by ConnectomeDB2025; inferred from the human pair; PMID 32894219
- C1qc (Complement C1q subcomponent subunit C): listed by ConnectomeDB2025; inferred from the human pair; PMID 32894219
- Itgav+Itgb5: listed by CellChatDB v2; ADGRB signalling; cell-cell contact; PMID 31462748
- Rtn4rl1 (Reticulon-4 receptor-like 1): listed by ConnectomeDB2025; PMID 30477585, 34758294
- Rtn4rl2 (Reticulon-4 receptor-like 2): listed by ConnectomeDB2025; PMID 30477585, 34758294